Chm7p binds phosphatidic acid-rich membranes at nuclear envelope in NPC assembly
GO-CAM causal activity model. Organism: Saccharomyces cerevisiae S288C.

Activities:
1. phosphatidic acid binding, enabled by CHM7 [direct assay: PMID 33464310]
   occurs in: nuclear inner membrane [PMID 33464310]
   part of: nuclear pore complex assembly [PMID 33464310]

2. activity of CHM7 [mutant phenotype: PMID 39721364]
   part of: rDNA chromatin condensation [PMID 39721364]

3. activity of CHM7 [mutant phenotype: PMID 39721364]
   part of: piecemeal microautophagy of the nucleus [PMID 39721364]

4. activity of SRC1 [mutant phenotype: PMID 39721364]
   part of: rDNA chromatin condensation [PMID 39721364]

5. rDNA chromatin condensation
   is causally upstream of piecemeal microautophagy of the nucleus [mutant phenotype: PMID 39721364]

Gene products: CHM7, SRC1